Set: GREGORY_ABH1-MUTATION_UP
Species: Arabidopsis thaliana
Database: PlantGSEA
Description: Up-regulated upon ABH1 mutation (abh1-1) (TableS1 PubmedID:18486559)

MicroRNAs (miRNAs) and small interfering RNAs (siRNAs) are abundant endogenous small RNAs (smRNAs) that control transcript expression through posttranscriptional gene silencing. Here, we show that concomitant loss of XRN4/EIN5, a 5-3 exoribonuclease, and ABH1/CBP80, a subunit of the mRNA cap binding complex, results in Arabidopsis plants manifesting myriad developmental defects. We find that ABH1/CBP80 is necessary to obtain proper mature miRNA levels, which suggests this protein affects the miRNA-mediated RNA silencing pathway. Additionally, we show that XRN4/EIN5 affects the levels of a smRNA class that is processed from both sense and antisense strands of 130 endogenous transcripts that apparently are converted to double-stranded RNA (dsRNA) and subsequently processed. We find that the parent transcripts of these smRNAs accumulate in an uncapped form upon loss of XRN4/EIN5, which suggests that uncapped endogenous transcripts can become smRNA biogenesis substrates. Overall, our results reveal unexpected connections between RNA metabolism and silencing pathways
Authors: Liming Lai and Xijin Ge
Collection: Literature

Genes (372):
3xHMG-box1, AAP6, ABCC3, ABCC7, ABCE2, ABH1, ACR1, ACT3, ACT8, ADR1-L2, AG, AGO9, AGP31, AGP5, AILP1, APK2B, APL4, APRR2, ARF1, ARF19, ARI5, ASG8, AT1G01320, AT1G01490, AT1G03290,
AT1G03590, AT1G04480, AT1G08940, AT1G11950, AT1G12080, AT1G12570, AT1G13880, AT1G14710, AT1G16640, AT1G16750, AT1G17230, AT1G19380, AT1G19390, AT1G19480, AT1G19860, AT1G21520, AT1G23560, AT1G24090, AT1G29460, AT1G29660, AT1G29720, AT1G30820, AT1G32385, AT1G35614, AT1G45223,
AT1G47470, AT1G49730, AT1G50670, AT1G51200, AT1G61460, AT1G62480, AT1G63855, AT1G65490, AT1G65500, AT1G68440, AT1G70100, AT1G70190, AT1G70505, AT1G72910, AT1G73390, AT1G73600, AT1G75180, AT1G77230, AT1G77290, AT1G78200, AT1G79540, AT1G79970, AT2G02370, AT2G04620, AT2G05530,
AT2G12400, AT2G18690, AT2G28150, AT2G28370, AT2G32295, AT2G33490, AT2G35382, AT2G35880, AT2G40520, AT2G40960, AT2G40995, AT2G42640, AT2G43320, AT2G43620, AT2G44770, AT2G45910, AT2G46420, AT2G46550, AT3G01210, AT3G01313, AT3G01890, AT3G03030, AT3G05165, AT3G05400, AT3G05670,
AT3G06770, AT3G06895, AT3G09620, AT3G11280, AT3G11990, AT3G13000, AT3G13340, AT3G14140, AT3G15356, AT3G17430, AT3G21390, AT3G22235, AT3G22240, AT3G24730, AT3G26100, AT3G28810, AT3G30390, AT3G44115, AT3G44380, AT3G46210, AT3G47510, AT3G48640, AT3G50825, AT3G53980, AT3G55640,
AT3G56200, AT3G56210, AT3G56220, AT3G56830, AT3G57460, AT3G59350, AT3G60245, AT3G60260, AT4G01960, AT4G02530, AT4G03000, AT4G03420, AT4G04223, AT4G04460, AT4G08025, AT4G08400, AT4G08530, AT4G13450, AT4G14360, AT4G16060, AT4G16460, AT4G18250, AT4G19670, AT4G20320, AT4G22120,
AT4G24780, AT4G25690, AT4G30020, AT4G32250, AT4G34140, AT4G38300, AT4G38820, AT5G02680, AT5G03350, AT5G10080, AT5G10760, AT5G11420, AT5G12850, AT5G14540, AT5G14610, AT5G17250, AT5G17540, AT5G18200, AT5G19240, AT5G22875, AT5G25770, AT5G26990, AT5G35160, AT5G36925, AT5G38005,
AT5G39670, AT5G41110, AT5G42620, AT5G42950, AT5G44060, AT5G46190, AT5G47160, AT5G47620, AT5G47710, AT5G48385, AT5G48605, AT5G49060, AT5G49215, AT5G52750, AT5G52760, AT5G53140, AT5G53486, AT5G53740, AT5G54062, AT5G54710, AT5G55450, AT5G55460, AT5G55530, AT5G55620, AT5G56190,
AT5G64120, AT5G66562, AT5G67385, ATCRT1, ATSIK, ATSK12, ATTPPA, BBX16, BCA3, BCS1, BEL10, BGL2, BLH3, CA1, CAMBP25, CBP60G, CHI, CNGC11, CO, COBL5, COL1, CRF5, CRK34, CRK6, CRK8,
CRLK1, CUC1, CYCB1;3, CYCD2;1, CYP706A1, CYP706A2, DBE1, DPA, ECT8, EDL2, EIF4A-2, EMB975, ER, ERD6, EXL6, EXT3, FAP2, FBW2, FEI1, FER1, FLA6, FLK, FRS11, G3Pp1, GATA5,
GBF3, GP ALPHA 1, GR1, GRIK1, GRP-3, GRP3S, GSTF12, GSTF2, GSTF3, GSTF6, GSTF7, HAC2, HB-3, HB31, HB33, HKL1, HPT1, HR4, IDD4, INT1, IQD20, IRX12, KAT5, KNAT2, LACS1,
LAF3, LDOX, LPAT5, LPP3, LTPG2, MAM1, MED19A, MIR156d, MIR158a, MIR159a, MIR159b, MIR160b, MIR160c, MIR164b, MIR167a, MIR168a, MIR169a, MIR171a, MIR171b, MIR171c, MIR319a, MIR319b, MIR390a, MIR394a, MIR396b,
MIR403, MPK9, NAC036, NAC044, NEK2, NF-YA2, NRPD7, NRPE7, NUDT12, OTLD1, PAP14, PARG2, PCC1, PERK15, PHOT2, PNP-A, PPT1, PR5, PRK2A, PRXCA, PSAL, QQT2, RAP, RAV1, RBL,
RHF1A, RHF2A, RLP38, ROPGAP3, RPS5A, RXW8, SCRL2, SDR3, SEP3, SIZ1, SLK2, SNOR108, SNOR30, SNRK2-8, SOG1, SPK1, SPL13A, SPL13B, SRS, SUVR5, SVP, TAS1C, TCH3, THA1, THO2,
TI1, TIR, TPR3, TRM20, Tudor2, U1.5, U12, UBC22, UBL5, UBQ10, UKL3, UMAMIT13, USPL1, VIP2, VOZ1, WAK1, WRKY21, WRKY46, XBAT34, YSL3, ZAC, ZFN1
